# GFI1 (growth factor independent 1 transcriptional repressor)

Organism: Homo sapiens
Source: TRRUST v2
Content: regulatory links found by sentence-based text mining and checked by hand

Repressed targets (2):
- BAX (BCL2 associated X, apoptosis regulator): PMID 17213822
- CYP27B1 (cytochrome P450 family 27 subfamily B member 1): PMID 15947108, 17207994

Targets, direction not stated (4):
- NF1 (neurofibromin 1): PMID 14504408
- CDKN1A (cyclin dependent kinase inhibitor 1A): PMID 16287849
- ELANE (elastase, neutrophil expressed): PMID 18328744
- GUCY1B1 (guanylate cyclase 1 soluble subunit beta 1): PMID 14504408
